# UDP-galactose:N-acetyl-D-glucosamine 4-beta-D-galactosyltransferase
KEGG reaction R06055

Equation
UDP-D-galactose + N-Acetyl-D-glucosamine <=> N-Acetyllactosamine + UDP

Compounds
* N-Acetyl-D-glucosamine (C00140, C8H15NO6)

Enzymes
* N-acetyllactosamine synthase (EC 2.4.1.90)

Comment
* Same as: R01205
